Automatic matches of the figure's words to Homo sapiens gene names (unchecked): PARG, PKN1, CYFIP1, SCAR3, CRAT, GFAP

Caption: Gene expression of the signaling by rho family GTPases pathway in the hepatic transcriptome of S. aureus challenged animals compared to the control liver transcriptome: green = lower expression in S. aureus challenged animals compared to untreated control; red = higher expression in S. aureus challenged animals compared to untreated control (adapted from IPA, Qiagen).
Paper: Hepatic Transcriptome Analysis Identifies Divergent Pathogen-Specific Targeting-Strategies to Modulate the Innate Immune System in Response to Intramammary Infection. Annika Heimes, et al. Front Immunol. 2020;11:715. PMC7202451, F7
Pathway figure: Gene expression of the signaling by rho family GTPases pathway in the hepatic transcriptome of S
